Reaction: 7 diphosphate (MNXM11) + (E,E,E,E,E,E,E,Z,Z) Decaprenyl diphosphate (MNXM91129) = (2E,6E)-farnesyl diphosphate (MNXM1363833) + 7 isopentenyl diphosphate (MNXM83)
Not balanced or not checked.
Compounds:
- diphosphate (MNXM11; chebi:33019), HO7P2, charge -3, SMILES [H]OP(=O)([O-])OP(=O)([O-])[O-]
- (E,E,E,E,E,E,E,Z,Z) Decaprenyl diphosphate (MNXM91129; biggM:decdp_tb)
- (2E,6E)-farnesyl diphosphate (MNXM1363833; chebi:175763), C15H25O7P2, charge -3, SMILES CC(C)=CCC/C(C)=C/CC/C(C)=C/COP(=O)([O-])OP(=O)([O-])[O-]
- isopentenyl diphosphate (MNXM83; chebi:128769), C5H9O7P2, charge -3, SMILES C=C(C)CCOP(=O)([O-])OP(=O)([O-])[O-]

The same reaction in each source database:
- ModelSEED: 7 Isopentenyldiphosphate + Farnesyldiphosphate = 7 PPi + 7 H+ + (E,E,E,E,E,E,E,Z,Z) Decaprenyl diphosphate

Names: Decaprenyl diphosphate synthase; DCPDPS

Source identifiers: ModelSEED rxn39069
MetaNetX MNXR198615
